Hoxa9 (MGI:MGI:96180)
Organism: Mus musculus
Type: Gene Ontology causal activity model

Annotated activities:
- Hoxa9 acts causally upstream of or within embryonic skeletal system development (results in development of T1 rib) [PMID 9013929]
- Hoxa9 acts causally upstream of or within anterior/posterior pattern specification (occurs in L4 vertebra) [PMID 17626057]
- Hoxa9 acts causally upstream of or within single fertilization [PMID 23760953]
- Hoxa9 acts causally upstream of or within embryonic skeletal system development (results in development of L3 vertebra) [PMID 17626057, PMID 8625797]
- Hoxa9 acts causally upstream of or within embryonic skeletal system development (results in development of L4 vertebra) [PMID 17626057, PMID 8625797]
- Hoxa9 acts causally upstream of or within definitive hemopoiesis (occurs in bone marrow) [PMID 17761289]
- Hoxa9 acts causally upstream of or within embryonic skeletal system development (results in development of L6 vertebra) [PMID 8625797]
- Hoxa9 acts causally upstream of or within embryonic skeletal system development (results in development of sternum) [PMID 17626057, PMID 9013929]
- Hoxa9 acts causally upstream of or within embryonic skeletal system development (results in development of L5 vertebra) [PMID 8625797]
- Hoxa9 acts causally upstream of or within embryonic skeletal system development (results in development of S2 vertebra) [PMID 8625797]
- Hoxa9 acts causally upstream of or within anterior/posterior pattern specification (occurs in lumbar vertebra) [PMID 8625797]
- Hoxa9 acts causally upstream of or within anterior/posterior pattern specification (occurs in sternum) [PMID 17626057]
- Hoxa9 acts causally upstream of or within male gonad development [PMID 23760953]
- Hoxa9 acts causally upstream of or within regulation of gene expression [PMID 23760953]
- Hoxa9 acts causally upstream of or within spermatogenesis [PMID 23760953]
- Hoxa9 acts causally upstream of or within embryonic skeletal system development (results in development of L2 vertebra) [PMID 17626057, PMID 8625797]
- Hoxa9 acts causally upstream of or within embryonic skeletal system development (results in development of T2 rib) [PMID 9013929]
- Hoxa9 acts causally upstream of or within embryonic skeletal system development (results in development of L1 vertebra) [PMID 17626057, PMID 8625797]
- Hoxa9 acts causally upstream of or within anterior/posterior pattern specification (occurs in rib) [PMID 17626057, PMID 9013929]
- Hoxa9 acts causally upstream of or within anterior/posterior pattern specification (occurs in sacral vertebra) [PMID 8625797]
- Hoxa9 acts causally upstream of or within embryonic skeletal system development (results in development of S3 vertebra) [PMID 8625797]
- Hoxa9 acts causally upstream of or within anterior/posterior pattern specification (occurs in L2 vertebra) [PMID 17626057]
- Hoxa9 acts causally upstream of or within proximal/distal pattern formation (occurs in limb) [PMID 8625797]
- Hoxa9 acts causally upstream of or within uterus development [PMID 23760953]
- Hoxa9 acts causally upstream of or within embryonic forelimb morphogenesis [PMID 8625797]
- Hoxa9 acts causally upstream of or within anterior/posterior pattern specification (occurs in L1 vertebra) [PMID 17626057]
- Hoxa9 acts causally upstream of or within embryonic skeletal system development (results in development of rib) [PMID 17626057]
- Hoxa9 acts causally upstream of or within mammary gland development (results in development of mammary gland) [PMID 9892669]
- Hoxa9 acts causally upstream of or within embryonic skeletal system development (results in development of S1 vertebra) [PMID 8625797]
- Hoxa9 acts causally upstream of or within anterior/posterior pattern specification (occurs in L3 vertebra) [PMID 17626057]
- Hoxa9 has protein binding; input Crebbp [PMID 15161102]
- Hoxa9 has protein binding; input Meis1 [PMID 9343407]
Other statements:
- Hoxa9 (located in cytoplasm) [PMID 15161102]
- Hoxa9 (located in nucleus) [PMID 15161102]
- Hoxa9 (part of transcription regulator complex) [PMID 9343407]